Advances in small molecule inhibitors for treatment of psoriasis
Advances in small molecule inhibitors for treatment of psoriasis. Wen-Juan Chen, et al. Chin Med J (Engl). 2021 Jun 5;134(11):1364-1366. PMC8183699, F1

Selectivity of JAK inhibitors presented in this review (left). Cytokine receptor-associated JAK/STAT signaling pathway and the mechanism of action of JAK inhibitors (right). JAK: Janus kinase; STAT: Signal transducer and activator of transcription.
